A drug

Properties:
* Formula: C25H17F3NO6S. K
* Exact mass: 555.0366
* Mol weight: 555.56

Efficacy:
* Antihypertensive, Endothelin receptor type A antagonist

Targets:
* EDNRA

Pathways of the targets:
* Neuroactive ligand-receptor interaction (hsa04080)
* Vascular smooth muscle contraction (hsa04270)

Class:
* Cardiovascular agent
* DG01502  Endothelin receptor antagonist

The drug described above: Fandosentan potassium (USAN)
KEGG drug D04128

Classification:
* Drug groups > Cardiovascular agent > DG01502  Endothelin receptor antagonist
* Target-based classification of drugs > G Protein-coupled receptors > Rhodopsin family > Endothelin > EDNRA

Comment:
* Treatment of pulmonary hypertension

Cross-references:
* CAS: 221246-12-4
* PubChem: 47206075
* LigandBox: D04128
